Caption: Proposed model of SEEP-SRB1 metabolism in AOM consortia. All identified SRB from AOM consortia contained the canonical sulfate reduction pathway: sulfate adenylyltransferase (Sat), adenylyl-sulfate reductase (Apr), dissimilatory sulfite reductase (DsrAB), and the membrane-associated complexes Qmo and DsrMKJOP. The DsrC protein acts as a key intermediate for transferring electrons from DsrAB to other redox-active complexes, including the DsrMKJOP and Tmc membrane complexes and the soluble Flx-Hdr complex. Electrons required to reduce the Qrc or Tmc membrane complexes are proposed to be sourced from direct extracellular electron transfer from the ANME archaeon cell mediated by outer membrane c-type cytochromes. All genomes fix carbon using the Wood-Ljungdahl pathway and contain a complete tricarboxylic acid (TCA) cycle, a pentose phosphate pathway (PPP), and the Embden-Meyerhof-Parnas (EMP) pathway for glycolysis/gluconeogenesis.
Paper: Methane-Fueled Syntrophy through Extracellular Electron Transfer: Uncovering the Genomic Traits Conserved within Diverse Bacterial Partners of Anaerobic Methanotrophic Archaea. Connor T. Skennerton, et al. mBio. 2017 Jul-Aug;8(4):e00530-17. PMC5539420, FIG 2
Pathway figure: Proposed model of SEEP-SRB1 metabolism in AOM consortia
